Ubiquitin-conjugating enzyme E2 R1 (gene CDC34, UniProt P49427, HMDBP11991, locus 19p13.3); also called Ubiquitin-conjugating enzyme E2-32 kDa complementing, Ubiquitin-conjugating enzyme E2-CDC34, Ubiquitin-protein ligase R1

Organism: Homo sapiens
EC: 2.3.2.23, 2.3.2.24
Specific function: Accepts ubiquitin from the E1 complex and catalyzes its covalent attachment to other proteins. In vitro catalyzes 'Lys-48'-linked polyubiquitination. Cooperates with the E2 UBCH5C and the SCF(FBXW11) E3 ligase complex for the polyubiquitination of NFKBIA leading to its subsequent proteasomal degradation. Performs ubiquitin chain elongation building ubiquitin chains from the UBE2D3-primed NFKBIA-linked ubiquitin. UBE2D3 acts as an initiator E2, priming the phosphorylated NFKBIA target at positions 'Lys-21' and/or 'Lys-22' with a monoubiquitin. Cooperates with the SCF(SKP2) E3 ligase complex to regulate cell proliferation through ubiquitination and degradation of MYBL2 and KIP1. Involved in ubiquitin conjugation and degradation of CREM isoform ICERIIgamma and ATF15 resulting in abrogation of ICERIIgamma- and ATF5-mediated repression of cAMP-induced transcription during both meiotic and mitotic cell cycles. Involved in the regulation of the cell cycle G2/M phase through its targeting of the WEE1 kinase for ubiquitination and degradation. Also involved in the degradation of beta-catenin. Is target of human herpes virus 1 protein ICP0, leading to ICP0-dependent dynamic interaction with proteasomes.

Reactions:
Adenosine triphosphate + ubiquitin + protein lysine = Adenosine monophosphate + Pyrophosphate + protein N-ubiquityllysine (experimental data)

Associated metabolites:
Adenosine triphosphate; Adenosine monophosphate; Pyrophosphate

Pathways:
Herpes simplex virus 1 infection (map05168); protein ubiquitination; Ubiquitin mediated proteolysis (map04120)

Gene Ontology:
Biological process: G1/S transition of mitotic cell cycle; DNA replication initiation; negative regulation of cAMP-mediated signaling; proteasomal ubiquitin-dependent protein catabolic process; protein K48-linked ubiquitination
Cellular component: nucleus; cytoplasm
Molecular function: ubiquitin-protein ligase activity; ATP binding